# pinoresinol/lariciresinol reductase
KEGG ortholog K21568
Symbol: PLR
EC: 1.23.1.1, 1.23.1.2, 1.23.1.3, 1.23.1.4

## Reactions catalysed
Lariciresinol + NADP+ <=> (+)-Pinoresinol + NADPH + H+ (R10225)
Secoisolariciresinol + NADP+ <=> Lariciresinol + NADPH + H+ (R10226)
(-)-Lariciresinol + NADP+ <=> (-)-Pinoresinol + NADPH + H+ (R10227)
(+)-Secoisolariciresinol + NADP+ <=> (-)-Lariciresinol + NADPH + H+ (R10228)

## Pathways
Biosynthesis of various plant secondary metabolites (map00999)
Metabolic pathways (map01100)
Biosynthesis of secondary metabolites (map01110)

## Modules
Podophyllotoxin biosynthesis, coniferyl alcohol => podophyllotoxin (M00902)

## Functional classification
Enzymes > 1. Oxidoreductases > 1.23  Reducing C-O-C group as acceptor > 1.23.1  With NADH or NADPH as donor > 1.23.1.1  (+)-pinoresinol reductase
Enzymes > 1. Oxidoreductases > 1.23  Reducing C-O-C group as acceptor > 1.23.1  With NADH or NADPH as donor > 1.23.1.2  (+)-lariciresinol reductase
Enzymes > 1. Oxidoreductases > 1.23  Reducing C-O-C group as acceptor > 1.23.1  With NADH or NADPH as donor > 1.23.1.3  (-)-pinoresinol reductase
Enzymes > 1. Oxidoreductases > 1.23  Reducing C-O-C group as acceptor > 1.23.1  With NADH or NADPH as donor > 1.23.1.4  (-)-lariciresinol reductase

## Genes in model organisms
Arabidopsis thaliana (thale cress): PRR1, PRR2
Oryza sativa japonica (Japanese rice): 4351925, 4351926, 4351932

## Cross-references
GO: 0010283 0010284

## References
Dinkova-Kostova AT et al. (+)-Pinoresinol/(+)-lariciresinol reductase from Forsythia intermedia. Protein purification, cDNA cloning, heterologous expression and comparison to isoflavone reductase. J Biol Chem 271:29473-82 (1996) PMID:8910615 [EC:1.23.1.1 1.23.1.2]
Fujita M et al. Recombinant pinoresinol-lariciresinol reductases from western red cedar (Thuja plicata) catalyze opposite enantiospecific conversions. J Biol Chem 274:618-27 (1999) PMID:9872995 [EC:1.23.1.3 1.23.1.4]
Hemmati S et al. (+)-Pinoresinol/(-)-lariciresinol reductase from Linum perenne Himmelszelt involved in the biosynthesis of justicidin B. FEBS Lett 581:603-10 (2007) PMID:17257599 [EC:1.23.1.1 1.23.1.4]
